Reaction: D-fucose (MNXM1364540) + H(+) (MNXM1) + NADPH (MNXM738702) = L-fucitol (MNXM167554) + NADP(+) (MNXM5)
Mass and charge balanced.
Compounds:
- D-fucose (MNXM1364540; chebi:2179), C6H12O5, charge 0, SMILES C[C@H]1OC(O)[C@H](O)[C@@H](O)[C@H]1O
- H(+) (MNXM1; mnx:PROTON), H, charge 1, SMILES [H+]
- NADPH (MNXM738702; chebi:57783), C21H26N7O17P3, charge -4, SMILES NC(=O)C1=CN([C@@H]2O[C@H](COP(=O)([O-])OP(=O)([O-])OC[C@H]3O[C@@H](N4C=NC5=C4N=CN=C5N)[C@H](OP(=O)([O-])[O-])[C@@H]3O)[C@@H](O)[C@H]2O)C=CC1
- L-fucitol (MNXM167554; chebi:42600), C6H14O5, charge 0, SMILES C[C@H](O)[C@@H](O)[C@@H](O)[C@H](O)CO
- NADP(+) (MNXM5; chebi:58349), C21H25N7O17P3, charge -3, SMILES NC(=O)C1=CC=C[N+]([C@@H]2O[C@H](COP(=O)([O-])OP(=O)([O-])OC[C@H]3O[C@@H](N4C=NC5=C4N=CN=C5N)[C@H](OP(=O)([O-])[O-])[C@@H]3O)[C@@H](O)[C@H]2O)=C1

The same reaction in each source database:
- SABIO-RK: H+ + NADPH + D-Fucose = NADP+ + D-Fucitol

Names: aldose reductase
EC numbers: 1.1.1.21 (aldose reductase)
Source identifiers: SABIO-RK 7778
MetaNetX MNXR133467
